Rplp0: innate immunity interactions
Curated in InnateDB. Organism: Mus musculus.

Bcl6 interacts with Rplp0 (physical association; Rplp0 dna). chromatin immunoprecipitation assay, macrophage, bone marrow, PMID 21106671
Eed interacts with Rplp0 (physical association). coimmunoprecipitation, stem cell, embryo, PMID 24457600; affinity chromatography technology, PMID 24457600